Data on one enzyme class from the literature (BRENDA) (part 1 of 15)
Reaction: ATP + D-fructose 6-phosphate = ADP + D-fructose 1,6-bisphosphate

Enzyme: EC 2.7.1.11: 6-phosphofructokinase.
Class: Transferases > Transferring phosphorus-containing groups > Phosphotransferases with an alcohol group as acceptor
Synonyms: 1-phosphofructokinase, 2-keto-3-deoxygluconate kinase, 6-phosphofructo 1-kinase, 6-phosphofructo-1-kinase, 6-phosphofructokinase, platelet type, 6-phosphofructose 1-kinase, 6-phosphofructose-1-kinase, APE0012, At2g22480, At4g26270, At4g29220, At4g32840, At5g56630, At5g61580, ATP-dependent 6-phosphofructokinase, ATP-dependent 6-phosphofructokinase isozyme 2, ATP-dependent PFK, ATP-dependent phosphofructokinase, ATP-PFK, ATP: D-fructose-6-phosphate-1-phosphotransferase, ATP:D-fructose-6-phosphate-1-phosphotransferase, D-fructose-6-phosphate 1-phosphotransferase, fructose 6-phosphate kinase, fructose 6-phosphokinase, hosphofructokinase-1, HVO_A0328, KDG kinase, KDGal kinase, KDGK-1, KDGK-2, kinase, phosphofructo- (phosphorylating), muscle-type phosphofructokinase, nucleotide triphosphate-dependent phosphofructokinase, OC_Os04g39420, PFK, PFK-1, Pfk-2, PFK-L, PFK-M, PFK1, PFK2, PFK3, PFK4, PFK5, PFK6, PFK7, PFKA, PFKA1, PFKA2, PFKA3, pfkB, PFKM, PFKMS, PfpA4, phospho-1,6-fructokinase, phosphofructo-1-kinase, phosphofructokinase, phosphofructokinase 1, phosphofructokinase M, phosphofructokinase-1, phosphofructokinase-2, phosphofructokinase-M, phosphohexokinase
BRENDA pathways: degradation of hexoses; degradation of sugar alcohols; glycolysis; metabolism of disaccharids; purine metabolism
KEGG pathways: Biosynthesis of secondary metabolites; Fructose and mannose metabolism; Galactose metabolism; Glycolysis / Gluconeogenesis; Methane metabolism; Microbial metabolism in diverse environments; Pentose phosphate pathway; Purine metabolism
MetaCyc pathways: 1,3-propanediol biosynthesis (engineered); D-galactosamine and N-acetyl-D-galactosamine degradation; N-acetyl-D-galactosamine degradation; adenine and adenosine salvage VI; formaldehyde assimilation II (assimilatory RuMP Cycle); fructose degradation; galactitol degradation; gluconeogenesis II (Methanobacterium thermoautotrophicum); glycolysis I (from glucose 6-phosphate); glycolysis II (from fructose 6-phosphate); glycolysis III (from glucose); glycolysis IV; glycolysis V (Pyrococcus); lactose and galactose degradation I; sedoheptulose bisphosphate bypass; sucrose degradation V (sucrose alpha-glucosidase)
Protein:
- Arthrobacter crystallopoietes, Clostridium pasteurianum, Dictyostelium discoideum, Escherichia coli, Gallus gallus, Glutamicibacter nicotianae, Homo sapiens, Klebsiella aerogenes, Lacticaseibacillus casei, Lactiplantibacillus plantarum, Mus musculus, Neurospora crassa, Oryctolagus cuniculus, Ovis aries, Rattus norvegicus, Saccharomyces cerevisiae, Thermus thermophilus, Bos taurus, Anguilla anguilla, Cyprinus carpio, Solanum acaule, Solanum megistacrolobum, Daucus carota, Musa acuminata, Ricinus communis, Spinacia oleracea, Entamoeba histolytica, Entamoeba histolytica H200, Trypanosoma brucei, Fasciola hepatica, Bacillus licheniformis, Lactococcus lactis, Lactococcus lactis C10, Apis mellifera, Aspergillus niger, Aspergillus niger B60, Rhodotorula glutinis, Capra hircus, Sus scrofa, Geobacillus stearothermophilus, Lactobacillus acidophilus, Streptococcus thermophilus, Oceanimonas doudoroffii, Oceanimonas doudoroffii M1, Oncorhynchus mykiss, Kluyveromyces lactis, Ascaris suum, Desulfurococcus amylolyticus, Thermotoga maritima, Komagataella pastoris, Pseudomonas aeruginosa, Sparus aurata, Austromegabalanus psittacus, Schizosaccharomyces pombe, Salmonella enterica subsp. enterica serovar Typhimurium, Teladorsagia circumcincta, Mycobacterium tuberculosis, Mycobacterium tuberculosis H37Rv, Methanococcus maripaludis, Aspergillus niger NRRL 2270, Bacillus methanolicus MGA3, Sporolactobacillus inulinus, Sporolactobacillus inulinus Y2-8, Pseudoclostridium thermosuccinogenes [Bloxham 1973, Fukushima 1992, Nagashima 1989, Ozawa 1985, Kruger 1988, Wong 1987, Surendranathan 1990, Garland 1980, Hausler 1989a, Hausler 1989b, Reeves 1974, Nwagwu 1985, Cronin 1985, Starling 1982, Kamemoto 1986, Kamemoto 1987, Ui 1982, Marschke 1982, Fordyce 1982, Gottschalk 1982, Kemp 1975a, Kemp 1975b, Stellwagen 1975, Carpenter 1987, McCune 1989]
- further papers [Khoja 1983, Brand 1986, Beinhauer 1987, Habison 1983, Zeidan 1981, Uyeda 1975, Kemerer 1975, Massey 1975, Layzer 1975, Deville-Bonne 1990, Shirakihara 1988, Rypniewski 1989, Simon 1981, Baumann 1975, Yaney 1995, Su 1995a, Zhu 1995, Su 1995b, Durante 1995, Ma 1996, Zhao 1996, Bar 1997, Sanchez-Martinez 1997, Estevez 1997, Hansen 2000]
- further papers [Kimmel 2001, Ding 2001, Kirchberger 2002, Hansen 2002, Keillor 2003, Fenton 2003, Zheng 1995, Hagopian 1997, Li 1999, Nicolau 2000, Andersen 2001, Kemp 2002, Banerjee 1986, Xie 2003, Zancan 2007, Mediavilla 2007, Seki 2006, Simpfendoerfer 2006, Barcena 2007, Faber-Barata 2005, Zancan 2005a, Zancan 2005b, Marinho-Carvalho 2006, Richard 2007, Peskov 2008]
- further papers [Russell 2008, Benjamin 2007, Marinho-Carvalho 2009, Nakamura 2010, Russell 2009, Paterson 2009, Garcia 2009, Rivas-Pardo 2011, Brueser 2012a, Martinez-Costa 2012, Walker 2012, Jenkins 2011, Brueser 2012b, Russell 2010, Phong 2013, Yu 1994, Papagianni 2014, Coelho 2013, Wang 2013, Le 2017, Zheng 2017, Koendjbiharie 2020, Zhang 2016]
- 2 isoenzymes; Cucumis sativus [Botha 1988, Cawood 1988a]
- Brussel's sprout; Brassica oleracea var. gemmifera [Bloxham 1973]
- K10 or K12 strains Hfr3000, DF1651, DF500, DF443, DF1651B1, AMIR20, PFK1 and PFK2; Escherichia coli [Kotlarz 1982]
- L. cv. Cavendish, banana, isoenzymes PFK I and PFK II; Musa acuminata [Turner 2003]
- Macf, cv. Marsh, grapefruit; Citrus x paradisi [Van Praag 1999]
- PFK-1; Schizosaccharomyces pombe, Schizosaccharomyces pombe CBS1057 [Reuter 2000]
- Schizotrypanum; Trypanosoma cruzi [Aguilar 1986]
- active dried yeast; Saccharomyces cerevisiae [Welch 1981]
- adult male Wistar; Rattus norvegicus [Kasten 1983]
- baker's yeast, preferred source: pitching yeast; Saccharomyces cerevisiae [Hofmann 1982]
- blowfly; Calliphoridae [Beinhauer 1987]
- boar; Sus scrofa [Kamp 2007]
- bumblebee; Bombus atratus [Leite 1988]
- camel; Camelus dromedarius [Khoja 1987]
- carrot; Daucus carota [Bloxham 1973]
- castor bean, cv. Baker 296, dwarf, hybrid, plastid and cytosolic isoenzymes; Ricinus communis [Knowles 1990]
- cod; Gadus morhua [Leaver 1981]
- containing overproducing plasmid pHE1007; Escherichia coli, Escherichia coli DF1020 [Kruger 1988]
- containing overproducing plasmid pHE1007; containing overproducing plasmid TG-1; Escherichia coli DF1020 [Zheng 1992]
- containing overproducing plasmid pHE1007; containing overproducing plasmid TG-1; mutant strains R72H and I127A; Escherichia coli [Zheng 1992]
- containing overproducing plasmid pHE1007; containing overproducing plasmid pHE1012; Escherichia coli, Escherichia coli DF1020 [Kruger 1989, Shirakihara 1988]
- cucumber, cv. Fletcher; Cucumis sativus [Cawood 1988b]
- e.g. Bacillus cereus, Bacillus megaterium, Bacillus mycoides, Bacillus subtilis 168M; Bacillus sp. (in: Bacteria) [Marschke 1982]
- european flounder; Platichthys flesus [Sand 1981]
- expressed in PFK-deficient Escherichia coli DF1020 cells; Geobacillus stearothermophilus [Byrnes 1994]
- female parasitic nematode, from small intestine of pig; Ascaris suum [Starling 1982, Hofer 1982, Harris 1982]
- freshwater turtle; Trachemys scripta [Brooks 1990, Brooks 1988]
- frog; Xenopus laevis, Rana temporaria [Tellam 1981, Krause 1990]
- gilthead sea bream; Sparus aurata [Mediavilla 2008]
- green alga; Auxenochlorella pyrenoidosa, Dunaliella marina, Monoraphidium minutum [Kelly 1985, Kombrink 1982, Botha 1990]
- gypsy moth; Lymantria dispar [Valaitis 1992]
- honey bee, sp. carnica, collecting worker bees; Apis mellifera [Wegener 1986]
- i.e. Vigna mungo, black gram; Vigna mungo [Ashihara 1984]
- jerboa, euthermic and hibernating; Jaculus orientalis [El Hachimi 1992]
- liver fluke, from bile duct of infected cattle; Fasciola hepatica [Bloxham 1973]
- locust; Locusta migratoria [Beinhauer 1987]
- maize; Zea mays [Bloxham 1973]
- ox; calf; Bos taurus [Bloxham 1973]
- oyster; Crassostrea virginica [Storey 1982]
- pea; Pisum sativum [Bloxham 1973]
- potato, cv. Record, Hertha or Cara, isoforms I-IV; Solanum tuberosum [Kruger 1988]
- protozoan, phenoset A; Tetrahymena pyriformis [Royt 1981]
- rainbow trout; Oncorhynchus mykiss [Nagashima 1989, Su 1992]
- strains PRL-R3, wild-type, and its mutant DD31; Klebsiella aerogenes [Sapico 1969]
- tomato, var. Eurocross BB; Solanum lycopersicum [Isaac 1986, Isaac 1982]
- wheat; Triticum aestivum [Mahajan 1992]
- wild potato species; Solanum commersonii [Kruger 1988]

References:
[Bloxham 1973] Bloxham, D.P.; Lardy, H.A. Phosphofructokinase (1973), The Enzymes, 3rd Ed. (Boyer, P. D. , ed. ), 8, 239-278.
[Mahajan 1992] Mahajan, R.; Singh, R. Properties of ATP-dependent phosphofructokinase from endosperm of developing wheat (Triticum aestivum L.) grains (1992), J. Plant Biochem. Biotechnol., 1, 45-48.
[Valaitis 1992] Valaitis, A.P.; Kemp, R.G. Molecular characterization of 6-phosphofructo-1-kinase purified from Lymantria dispar (1992), Insect Biochem. Mol. Biol., 22, 481-489.
[El Hachimi 1992] El Hachimi, Z.; Tihane, H.; Boissonnet, G.; Benjouad, A.; Desmadril, M.; Yon, J.M. Comparison of muscle phosphofructokinase from euthermic and hibernating Jaculus orientalis: Purification and determination of the quaternary structure (1992), Comp. Biochem. Physiol. B, 102, 507-513.
[Fukushima 1992] Fukushima, E.; Sugiya, H. Purification and characterization of phosphofructokinase in bovine parotid gland (1992), Int. J. Biochem., 24, 1307-1314.
[Nagashima 1989] Nagashima, K.; Nakagawa, T.; Nagayama, F. Properties of phosphofructokinase from carp, eel and rainbow trout liver (1989), Nippon Suisan Gakkaishi, 55, 897-903.
[Botha 1988] Botha, F.C.; Cawood, M.C.; Small, J.G.C. Kinetic properties of the ATP-dependent phosphofructokinase isoenzymes from cucumber seeds (1988), Plant Cell Physiol., 29, 415-421.
[Cawood 1988a] Cawood, M.C.; Botha, F.C.; Small, J.G.C. Molecular properties of the ATP:D-fructose-6-phosphate 1-phosphotransferase isoenzymes from Cucumis sativus (1988), Plant Cell Physiol., 29, 195-199.
[Khoja 1987] Khoja, S.M.; Rizk, A.M.; Abulgasim, A.O. The purification, characterization and regulatory properties of liver phosphofructokinase in the Arabian one-humped camel (Camelus dromedarius) (1987), Comp. Biochem. Physiol. B, 87, 335-340.
[Aguilar 1986] Aguilar, Z.; Urbina, J.A. The phosphofructokinase of Trypanosoma (Schizotrypanum) cruzi: purification and kinetic mechanism (1986), Mol. Biochem. Parasitol., 21, 103-111.
[Ozawa 1985] Ozawa, K. Purification and kinetic properties of phosphofructokinase from dental pulps of rat incisors (1985), Arch. Oral Biol., 30, 577-582.
[Kelly 1985] Kelly, G.J.; Mukherjee, U.; Holtum, J.A.M.; Latzko, E. Purification, kinetics and regulatory properties of phosphofructokinase from Chlorella pyrenoidosa (1985), Plant Cell Physiol., 26, 301-307.
[Sand 1981] Sand, O. Kinetic properties of phosphofructokinase from the flounder (Platichtys flesus L.) (1981), Comp. Biochem. Physiol. B, 69, 435-443.
[Tellam 1981] Tellam, R.; Freiden, C. The purification and properties of frog skeletal muscle phosphofructokinase (1981), Comp. Biochem. Physiol. B, 69, 517-522.
[Leaver 1981] Leaver, J.; Burt, J.R. Purification and properties of phosphofructokinase from cod (Gadhus morhu) muscle (1981), Comp. Biochem. Physiol. B, 69, 127-132.
[Isaac 1986] Isaac, J.E.; Rhodes, M.J.C. Phosphofructokinase from Lycopersicon esculentum fruits-I. Kinetic properties in relation to its substrates (1986), Phytochemistry, 25, 339-343.
[Isaac 1982] Isaac, J.E.; Rhodes, M.J.C. Purification and properties of phosphofructokinase from fruits of Lycopersicon esculentum (1982), Phytochemistry, 21, 1553-1556.
[Ashihara 1984] Ashihara, H.; Stupavska, S. Comparison of activities and properties of pyrophosphate- and adenosine triphosphate-dependent phosphofructokinases of black gram (Phaseolus mungo) seeds (1984), J. Plant Physiol., 116, 241-252.
[Kruger 1988] Kruger, N.J.; Hammond, J.B.W.; Burrell, M.M. Molecular characterization of four forms of phosphofructokinase purified from potato tuber (1988), Arch. Biochem. Biophys., 267, 690-700.
[Knowles 1990] Knowles, V.L.; Greyson, M.F.; Dennis, D.T. Characterization of ATP-dependnet fructose 6-phosphate 1-phosphotransferase isozymes from leaf and endosperm tissues of Ricinus communis (1990), Plant Physiol., 92, 155-159.
[Wong 1987] Wong, J.H.; Yee, B.C.; Buchanan, B.B. A novel type of phosphofructokinase from plants (1987), J. Biol. Chem., 262, 3185-3191.
[Surendranathan 1990] Surendranathan, K.K.; Iyer, M.G.; Nair, P.M. Characterization of a monomeric phosphofructokinase from banana-role of magnesium on its regulation (1990), Plant Sci., 72, 27-35.
[Cawood 1988b] Cawood, M.E.; Botha, F.C.; Small, J.G.C. Properties of the phosphofructokinase isoenzymes from germinating cucumber seeds (1988), J. Plant Physiol., 132, 204-209.
[Garland 1980] Garland, W.J.; Dennis, D.T. Plastid and cytosolic phosphofructokinase from the developing endosperm of Ricinus communis. I. Separation, purification, and initial characterization of the isozymes (1980), Arch. Biochem. Biophys., 204, 302-309.
[Hausler 1989a] Hausler, R.E.; Holtum, J.A.M.; Latzko, E. Cytosolic phosphofructokinase from spinach leaves: 1. Purification and regulation by magnesium and phosphate (1989), Plant Physiol., 90, 1498-1505.
[Hausler 1989b] Hausler, R.E.; Holtum, J.A.M.; Latzko, E. Cytosolic phosphofructokinase from spinach leaves: 2. The roles of magnesium and ATP (1989), Plant Physiol., 90, 1506-1512.
[Kombrink 1982] Kombrink, E.; Wober, G. Chloroplast phosphofructokinase in the green alga, Dunaliella marina: partial purification and kinetic and regulatory properties (1982), Arch. Biochem. Biophys., 213, 602-619.
[Botha 1990] Botha, F.C.; Turpin, D.H. Molecular, kinetic, and immunological properties of the 6-phosphofructokinase from the green alga Selenastrum minutum (1990), Plant Physiol., 93, 871-879.
[Reeves 1974] Reeves, R.E.; South, D.J.; Blytt, H.J.; Warren, L.G. Pyrophosphate:D-fructose 6-phosphate 1-phosphotransferase. A new enzyme with the glycolytic function of 6-phosphofructokinase (1974), J. Biol. Chem., 249, 7737-7741.
[Royt 1981] Royt, P.W. Partial characterization and inactivation of membrane-bound phosphofructokinase from Tetrahymena pyriformis (1981), Biochim. Biophys. Acta, 657, 138-152.
[Nwagwu 1985] Nwagwu, M.; Grab, D.J.; Yoi, O.M.; Hirumi, H.; Watanabe, M. Phosphofructokinase of Trypanosoma brucei: purification and properties (1985), Biochem. Soc. Trans., 13, 890-891.
[Cronin 1985] Cronin, C.N.; Tipton, K.F. Purification and regulatory properties of phosphofructokinase from Trypanosoma (Trypanozoon) brucei brucei (1985), Biochem. J., 227, 113-124.
[Starling 1982] Starling, J.A.; Allen, B.L.; Kaeini, M.R.; Payne, D.M.; Blytt, H.J.; Hofer, H.W.; Harris, B.G. Phosphofructokinase from Ascaris suum. Purification and properties (1982), J. Biol. Chem., 257, 3795-3800.
[Hofer 1982] Hofer, H.W.; Allen, B.L.; Kaeini, M.R.; Pette, D.; Harris, B.G. Phosphofructokinase from Ascaris suum. Regulatory kinetic studies and activity near physiological conditions (1982), J. Biol. Chem., 257, 3801-3806.
[Kamemoto 1986] Kamemoto, E.S.; Mansour, T.E. Phosphofructokinase in the liver fluke Fasciola hepatica. Purification and kinetic changes by phosphorylation (1986), J. Biol. Chem., 261, 4346-4351.
[Kamemoto 1987] Kamemoto, E.S.; Iltzsch, M.H.; Lan, L.; Mansour, T.E. Phosphofructokinase from Fasciola hepatica: activation by phosphorylation and other regulatory properties distinct from the mammalian enzyme (1987), Arch. Biochem. Biophys., 258, 101-111.
[Leite 1988] Leite, A.; Neto, J.A.; Leyton, J.F.; Crivellaro, O.; El-Dorry, H.A. Phosphofructokinase from bumblebee flight muscle. Molecular and catalytic properties and role of the enzyme in regulation of the fructose 6-phosphate/fructose 1,6-bisphosphate cycle (1988), J. Biol. Chem., 263, 17527-17533.
[Wegener 1986] Wegener, G.; Schmidt, H.; Leech, A.R.; Newsholme, E.A. Antagonistic effects of hexose 1,6-bisphosphates and fructose 2,6-bisphosphate on the activity of 6-phosphofructokinase purified from honey-bee flight muscle (1986), Biochem. J., 236, 925-928.
[Ui 1982] Ui, M.; Sumi, T. Phosphofructokinase from Ehrlich ascites tumor (1982), Methods Enzymol., 90, 35-38.
[Storey 1982] Storey, K.B. Phosphofructokinase from oyster adductor muscle (1982), Methods Enzymol., 90, 39-44.
[Harris 1982] Harris, b.G.; Starling, J.A.; Hofer, H.W. Phosphofructokinase from Ascaris suum muscle (1982), Methods Enzymol., 90, 44-49.
[Hofmann 1982] Hofmann, E.; Kopperschläger, G. Phosphofructokinase from yeast (1982), Methods Enzymol., 90, 49-60.
[Kotlarz 1982] Kotlarz, D.; Buc, H. Phosphofructokinases from Escherichia coli (1982), Methods Enzymol., 90, 60-70.
[Marschke 1982] Marschke, C.K.; Bernlohr, R.W. Phosphofructokinase from Bacillus licheniformis (1982), Methods Enzymol., 90, 70-77.
[Fordyce 1982] Fordyce, A.M.; Moore, C.H.; Pritchard, G.G. Phosphofructokinase from Streptococcus lactis (1982), Methods Enzymol., 90, 77-82.
[Gottschalk 1982] Gottschalk, G.; von Hugo, H. Phosphofructokinase from Clostridium pasteurianum (1982), Methods Enzymol., 90, 82-87.
[Kemp 1975a] Kemp, R.G. Phosphofructokinase from rabbit liver (1975), Methods Enzymol., 42C, 67-71.
[Kemp 1975b] Kemp, R.G. Phosphofructokinase from yeast (1975), Methods Enzymol., 42C, 71-77.
[Stellwagen 1975] Stellwagen, E.; Wilgus, H. Phosphofructokinase from rabbit skeletal muscle (1975), Methods Enzymol., 42C, 78-85.
[Carpenter 1987] Carpenter, J.F.; Crowe, L.M.; Crowe, J.H. Stabilization of phosphofructokinase with sugars during freeze-drying: characterization of enhanced protection in the presence of divalent cations (1987), Biochim. Biophys. Acta, 923, 109-115.
[McCune 1989] McCune, S.A.; Foe, L.G.; Kemp, R.G.; Jurin, R.R. Aurintricarboxylic acid is a potent inhibitor of phosphofructokinase (1989), Biochem. J., 259, 925-927.
[Kasten 1983] Kasten, T.P.; Naqui, D.; Kruep, D.; Dunaway, G.A. Purification of homogeneous rat phosphofructokinase isozymes with high specific activities (1983), Biochem. Biophys. Res. Commun., 111, 462-469.
[Khoja 1983] Khoja, S.M.; Beach, N.L.; Kellett, G.L. The isolation and characterization of phosphofructokinase from the epithelial cells of rat small intestine (1983), Biochem. J., 211, 373-379.
[Brand 1986] Brand, I.A.; Soling, H.D. Zn2+-dependent reversible inactivation of rat liver phosphofructokinase-1. Purification of the inactivating protein and characterization of the inactivation reaction (1986), J. Biol. Chem., 261, 5892-5900.
[Su 1992] Su, Y.; Storey, K.B. Phosphofructokinase from white muscle of the rainbow trout, Oncorhynchus mykiss: purification and properties (1992), Biochim. Biophys. Acta, 1160, 301-308.
[Krause 1990] Krause, U.; Wegener, G. 6-Phosphofructokinase from frog skeletal muscle: purification and properties (1990), Biochem. Soc. Trans., 18, 592-593.
[Brooks 1990] Brooks, S.P.J.; Storey, K.B. Phosphofructokinase from a vertebrate facultative anaerobe: effects of temperature and anoxia on the kinetic parameters of the purified enzyme from turtle white muscle (1990), Biochim. Biophys. Acta, 1037, 161-164.
[Brooks 1988] Brooks, S.P.J.; Storey, K.B. Purification of phosphofructokinase using transition-state analogue affinity chromatography (1988), J. Chromatogr., 455, 291-296.
[Beinhauer 1987] Beinhauer, I.; Klee, A.; Schmist, H.; Wegener, G.; Newsholme, E.A. Properties of 6-phosphofructokinase from insect flight muscle (1987), Biochem. Soc. Trans., 15, 378-379.
[Habison 1983] Habison, A.; Kubicek, C.P.; Röhr, M. Partial purification and regulatory properties of phosphofructokinase from Aspergillus niger (1983), Biochem. J., 209, 669-676.
[Welch 1981] Welch, P.; Scopes, R.K. Rapid purification and crystallization of yeast phosphofructokinase (1981), Anal. Biochem., 112, 154-157.
[Zeidan 1981] Zeidan, H.M. Purification and characterization of phosphofructokinase from Rhodotorula glutinis (1981), Biochem. Biophys. Res. Commun., 100, 681-687.
[Sapico 1969] Sapico, V.; Anderson, R.L. D-fructose 1-phosphate kinase and D-fructose 6-phosphate kinase from Aerobacter aerogenes. A comparative study of regulatory properties (1969), J. Biol. Chem., 244, 6280-6288.
[Byrnes 1994] Byrnes, M.; Zhu, X.; Younathan, E.S.; Chang, S.H. Kinetic characteristics of phosphofructokinase from Bacillus stearothermophilus: MgATP nonallosterically inhibits the enzyme (1994), Biochemistry, 33, 3424-3431.
[Uyeda 1975] Uyeda, K.; Kurooka, S. Phosphofructokinase from Clostridium pasteurianum (1975), Methods Enzymol., 42C, 86-91.
[Kemerer 1975] Kemerer, V.F.; Griffin, C.C.; Brand, L. Phosphofructokinase from Escherichia coli (1975), Methods Enzymol., 42C, 91-98.
[Massey 1975] Massey, T.; Deal, W.C. Phosphofructokinase from porcine liver and kidney and from other mammalian tissues (1975), Methods Enzymol., 42C, 99-110.
[Layzer 1975] Layzer, R.B. Phosphofructokinase from human erythrocytes (1975), Methods Enzymol., 42C, 110-115.
[Deville-Bonne 1990] Deville-Bonne, D.; Bourgain, F.; Garel, J.R. pH Dependence of the kinetic properties of allosteric phosphofructokinase from Escherichia coli (1990), Biochemistry, 30, 5750-5754.
[Zheng 1992] Zheng, R.L.; Kemp, R.G. The mechanism of ATP inhibition of wild type and mutant phosphofructo-1-kinase from Escherichia coli (1992), J. Biol. Chem., 267, 23640-23645.
[Kruger 1989] Kruger, N.J. Effects of temperature on the kinetic properties of phosphofructokinase from Escherichia coli (1989), Biochem. Soc. Trans., 17, 760-761.
[Shirakihara 1988] Shirakihara, Y.; Evans, P.R. Crystal structure of the complex of phosphofructokinase from Escherichia coli with its reaction products (1988), J. Mol. Biol., 204, 973-994.
[Rypniewski 1989] Rypniewski, W.R.; Evans, P.R. Crystal structure of unliganded phosphofructokinase from Escherichia coli (1989), J. Mol. Biol., 207, 805-821.
[Simon 1981] Simon, W.A.; Hofer, H.W. Phosphofructokinases from Lactobacteriaceae. II. Purification and properties of phosphofructokinase from Streptococcus thermophilus (1981), Biochim. Biophys. Acta, 661, 158-163.
[Baumann 1975] Baumann, L.; Baumann, P. Catabolism of D-fructose and D-ribose by Pseudomonas doudoroffii. II. Properties of 1-phosphofructokinase and 6-phosphofructokinase (1975), Arch. Microbiol., 105, 241-248.
[Yaney 1995] Yaney, G.C.; Schultz, V.; Cunningham, B.A.; Dunaway, G.A.; Corkey, B.E.; Tornheim, K. Phosphofructokinase isozymes in pancreatic islets and clonal beta-cells (INS-1) (1995), Diabetes, 44, 1285-1289.
[Su 1995a] Su, J.Y.; Storey, K.B. Phosphofructokinase binding to myofibrils in fish muscle: influences of ionic strength and metabolite levels on enzyme complex formation (1995), Biochem. Mol. Biol. Int., 35, 781-791.
[Zhu 1995] Zhu, X.; Byrnes, M.; Nelson, J.W.; Chang, S.H. Role of glycine 212 in the allosteric behavior of phosphofructokinase from Bacillus stearothermophilus (1995), Biochemistry, 34, 2560-2565.
[Su 1995b] Su, J.Y.; Storey, K.B. Fish muscle phosphofructokinase: influences of protein concentration on enzyme kinetic behavior (1995), Int. J. Biochem. Cell Biol., 27, 1277-1283.
[Durante 1995] Durante, P.; Raleigh, X.; Gomez, M.E.; Campos, G.; Ryder, E. Isozyme analysis of human normal polymorphonuclear leukocyte phosphofructokinase (1995), Biochem. Biophys. Res. Commun., 216, 898-905.
[Ma 1996] Ma, Z.; Ramanadham, S.; Kempe, K.; Hu, Z.; Ladenson, J.; Turk, J. Characterization of expression of phosphofructokinase isoforms in isolated rat pancreatic islets and purified beta cells and cloning and expression of the rat phosphofructokinase-A isoform (1996), Biochim. Biophys. Acta, 1308, 151-163.
[Zhao 1996] Zhao, Z.; Pascalar, R.W.; Malencik, D.A.; Anderson, S.R. Rabbit liver phosphofructokinase: rapid purification and phosphorylation site identification (1996), Biochem. Biophys. Res. Commun., 222, 410-415.
[Bar 1997] Bar, J.; Schellenberger, W.; Kopperschlager, G. Purification and characterization of phosphofructokinase from the yeast Kluyveromyces lactis (1997), Yeast, 13, 1309-1317.
[Sanchez-Martinez 1997] Sanchez-Martinez, C.; Aragon, J.J. Analysis of phosphofructokinase subunits and isozymes in ascites tumor cells and its original tissue, murine mammary gland (1997), FEBS Lett., 409, 86-90.
[Estevez 1997] Estevez, A.M.; Martinez-Costa, O.H.; Sanchez, V.; Aragon, J.J. Cloning, sequencing and developmental expression of phosphofructokinase from Dictyostelium discoideum (1997), Eur. J. Biochem., 243, 442-451.
[Van Praag 1999] Van Praag, E.; Zehavi, U.; Goren, R. Kinetic properties of ATP-dependent phosphofructokinase from grapefruit juice sacs: effect of TCA cycle intermediates (1999), Biochem. Mol. Biol. Int., 47, 749-756.
[Hansen 2000] Hansen, T.; Schonheit, P. Purification and properties of the first-identified, archaeal, ATP-dependent 6-phosphofructokinase, an extremely thermophilic non-allosteric enzyme, from the hyperthermophile Desulfurococcus amylolyticus (2000), Arch. Microbiol., 173, 103-109.
[Kimmel 2001] Kimmel, J.L.; Reinhart, G.D. Isolation of an individual allosteric interaction in tetrameric phosphofructokinase from Bacillus stearothermophilus (2001), Biochemistry, 40, 11623-11629.
[Ding 2001] Ding, Y.H.R.; Ronimus, R.S.; Morgan, H.W. Thermotoga maritima phosphofructokinases: expression and characterization of two unique enzymes (2001), J. Bacteriol., 183, 791-794.
[Kirchberger 2002] Kirchberger, J.; Bar, J.; Schellenberger, W.; Dihazi, H.; Kopperschlager, G. 6-phosphofructokinase from Pichia pastoris: purification, kinetic and molecular characterization of the enzyme (2002), Yeast, 19, 933-947.
[Hansen 2002] Hansen, T.; Musfeldt, M.; Schonheit, P. ATP-dependent 6-phosphofructokinase from the hyperthermophilic bacterium Thermotoga maritima: characterization of an extremely thermophilic, allosterically regulated enzyme (2002), Arch. Microbiol., 177, 401-409.
[Keillor 2003] Keillor, J.W.; Lherbet, C.; Castonguay, R.; Lapierre, D.; Martinez-Oyanedel, J.; Fothergill-Gilmore, L.A.; Walkinshaw, M.D. Expression, purification, crystallization and preliminary crystallographic analysis of Trypanosoma brucei phosphofructokinase (2003), Acta Crystallogr. Sect. D, 59, 532-534.
[Fenton 2003] Fenton, A.W.; Paricharttanakul, N.M.; Reinhart, G.D. Identification of Substrate Contact Residues Important for the Allosteric Regulation of Phosphofructokinase from Escherichia coli (2003), Biochemistry, 42, 6453-6459.
[Turner 2003] Turner, W.L.; Plaxton, W.C. Purification and characterization of pyrophosphate- and ATP-dependent phosphofructokinases from banana fruit (2003), Planta, 217, 113-121.
[Zheng 1995] Zheng, R.L.; Kemp, R.G. Phosphofructo-1-kinase: role of charge neutralization in the active site (1995), Biochem. Biophys. Res. Commun., 214, 765-770.
[Hagopian 1997] Hagopian, K.; Munday, M.R. The role of pyruvate dehydrogenase, phosphofructo-1-kinase and acetyl-CoA carboxylase in the regulation of fatty acid synthesis in the lactating rat mammary gland during the starved to re-fed transition (1997), Biochim. Biophys. Acta, 1336, 474-484.
[Li 1999] Li, Y.; Rivera, D.; Ru, W.; Gunasekera, D.; Kemp, R.G. Identification of allosteric sites in rabbit phosphofructo-1-kinase (1999), Biochemistry, 38, 16407-16412.
[Reuter 2000] Reuter, R.; Naumann, M.; Bar, J.; Haferburg, D.; Kopperschlager, G. Purification, molecular and kinetic characterization of phosphofructokinase-1 from the yeast Schizosaccharomyces pombe: evidence for an unusual subunit composition (2000), Yeast, 16, 1273-1285.
[Nicolau 2000] Nicolau, J.; Souza, D.N.; Nunez-Burgos, G. Regulation of phosphofructokinase-1 on submandibular salivary glands of rats after isoproterenol administration (2000), Arch. Physiol. Biochem., 108, 437-443.
[Andersen 2001] Andersen, H.W.; Solem, C.; Hammer, K.; Jensen, P.R. Twofold reduction of phosphofructokinase activity in Lactococcus lactis results in strong decreases in growth rate and in glycolytic flux (2001), J. Bacteriol., 183, 3458-3467.
[Kemp 2002] Kemp, R.G.; Gunasekera, D. Evolution of the allosteric ligand sites of mammalian phosphofructo-1-kinase (2002), Biochemistry, 41, 9426-9430.
[Banerjee 1986] Banerjee, P.C. Accumulation of fructose 1,6-bisphosphate in mutant cells of mucoid Pseudomonas aeruginosa as an evidence of phosphofructokinase activity (1986), Arch. Microbiol., 144, 405-407.
[Xie 2003] Xie, P.; Liu, M.L.; Gu, Y.P.; Lu, J.; Xu, X.; Zeng, W.M.; Song, H.P. Oestrogen improves glucose metabolism and insulin signal transduction in HepG2 cells (2003), Clin. Exp. Pharmacol. Physiol., 30, 643-648.
[Zancan 2007] Zancan, P.; Rosas, A.O.; Marcondes, M.C.; Marinho-Carvalho, M.M.; Sola-Penna, M. Clotrimazole inhibits and modulates heterologous association of the key glycolytic enzyme 6-phosphofructo-1-kinase (2007), Biochem. Pharmacol., 73, 1520-1527.
[Mediavilla 2007] Mediavilla, D.; Meton, I.; Baanante, I.V. Purification and kinetic properties of 6-phosphofructo-1-kinase from gilthead sea bream muscle (2007), Biochim. Biophys. Acta, 1770, 706-715.
[Seki 2006] Seki, Y.; Sato, K.; Kono, T.; Akiba, Y. Two types of phosphofructokinase-1 differentially regulate the glycolytic pathway in insulin-stimulated chicken skeletal muscle (2006), Comp. Biochem. Physiol. B, 143B, 344-350.
[Simpfendoerfer 2006] Simpfendoerfer, R.W.; Oelckers, K.B.; Lopez, D.A. Phosphofructokinase from muscle of the marine giant barnacle Austromegabalanus psittacus: Kinetic characterization and effect of in vitro phosphorylation (2006), Comp. Biochem. Physiol. C, 142C, 382-389.
[Barcena 2007] Barcena, M.; Radermacher, M.; Baer, J.; Kopperschlaeger, G.; Ruiz, T. The structure of the ATP-bound state of S. cerevisiae phosphofructokinase determined by cryo-electron microscopy (2007), J. Struct. Biol., 159, 135-143.
[Faber-Barata 2005] Faber-Barata, J.; Sola-Penna, M. Opposing effects of two osmolytes - trehalose and glycerol--on thermal inactivation of rabbit muscle 6-phosphofructo-1-kinase (2005), Mol. Cell. Biochem., 269, 203-207.
[Zancan 2005a] Zancan, P.; Sola-Penna, M. Calcium influx: a possible role for insulin modulation of intracellular distribution and activity of 6-phosphofructo-1-kinase in human erythrocytes (2005), Mol. Genet. Metab., 86, 392-400.
[Zancan 2005b] Zancan, P.; Sola-Penna, M. Regulation of human erythrocyte metabolism by insulin: cellular distribution of 6-phosphofructo-1-kinase and its implication for red blood cell function (2005), Mol. Genet. Metab., 86, 401-411.
[Marinho-Carvalho 2006] Marinho-Carvalho, M.M.; Zancan, P.; Sola-Penna, M. Modulation of 6-phosphofructo-1-kinase oligomeric equilibrium by calmodulin: formation of active dimers (2006), Mol. Genet. Metab., 87, 253-261.
[Kamp 2007] Kamp, G.; Schmidt, H.; Stypa, H.; Feiden, S.; Mahling, C.; Wegener, G. Regulatory properties of 6-phosphofructokinase and control of glycolysis in boar spermatozoa (2007), Reproduction, 133, 29-40.
[Richard 2007] Richard, A.M.; Webb, D.L.; Goodman, J.M.; Schultz, V.; Flanagan, J.N.; Getty-Kaushik, L.; Deeney, J.T.; Yaney, G.C.; Dunaway, G.A.; Berggren, P.O.; Tornheim, K. Tissue-dependent loss of phosphofructokinase-M in mice with interrupted activity of the distal promoter: impairment in insulin secretion (2007), Am. J. Physiol. Endocrinol. Metab., 293, E794-E801.
[Peskov 2008] Peskov, K.; Goryanin, I.; Demin, O. Kinetic model of phosphofructokinase-1 from Escherichia coli (2008), J. Bioinform. Comput. Biol., 6, 843-867.
[Russell 2008] Russell, P.; Williams, A.; Marquez, K.; Tahir, Z.; Hosseinian, B.; Lam, K. Some characteristics of rabbit muscle phosphofructokinase-1 inhibition by ascorbate (2008), J. Enzyme Inhib. Med. Chem., 23, 411-417.
[Benjamin 2007] Benjamin, S.; Radermacher, M.; Baer, J.; Edelmann, A.; Ruiz, T. Structures of S. pombe phosphofructokinase in the F6P-bound and ATP-bound states (2007), J. Struct. Biol., 159, 498-506.
[Marinho-Carvalho 2009] Marinho-Carvalho, M.M.; Costa-Mattos, P.V.; Spitz, G.A.; Zancan, P.; Sola-Penna, M. Calmodulin upregulates skeletal muscle 6-phosphofructo-1-kinase reversing the inhibitory effects of allosteric modulators (2009), Biochim. Biophys. Acta, 1794, 1175-1180.
[Nakamura 2010] Nakamura, N.; Mori, C.; Eddy, E.M. Molecular complex of three testis-specific isozymes associated with the mouse sperm fibrous sheath: Hexokinase 1 (HK1S), phosphofructokinase M (PFKMS), and glutathione-S-transferase, mu class, 5 (GSTM5) (2010), Biol. Reprod., 82, 504-515.
[Mediavilla 2008] Mediavilla, D.; Meton, I.; Baanante, I.V. Purification and kinetic characterization of 6-phosphofructo-1-kinase from the liver of gilthead sea bream (Sparus aurata) (2008), J. Biochem., 144, 235-244.
[Russell 2009] Russell, P.; Williams, A.; Marquez, K.; Hua, T.; Ehya, F.; Hardamon, C.; Tallman, T.; Valdez, P. Effect of ammonium, sodium, and potassium ions on rabbit muscle phosphofructokinase-1 and adenylate kinase activities (2009), J. Enzyme Inhib. Med. Chem., 24, 930-936.
[Paterson 2009] Paterson, G.K.; Cone, D.B.; Peters, S.E.; Maskell, D.J. Redundancy in the requirement for the glycolytic enzymes phosphofructokinase (Pfk) 1 and 2 in the in vivo fitness of Salmonella enterica serovar Typhimurium (2009), Microb. Pathog., 46, 261-265.
[Garcia 2009] Garcia, M.; Pujol, A.; Ruzo, A.; Riu, E.; Ruberte, J.; Arbos, A.; Serafin, A.; Albella, B.; Feliu, J.E.; Bosch, F. Phosphofructo-1-kinase deficiency leads to a severe cardiac and hematological disorder in addition to skeletal muscle glycogenosis (2009), PLoS Genet., 5, e1000615.
[Rivas-Pardo 2011] Rivas-Pardo, J.; Caniuguir, A.; Wilson, C.; Babul, J.; Guixe, V. Divalent metal cation requirements of phosphofructokinase-2 from E. coli. Evidence for a high affinity binding site for Mn2+ (2011), Arch. Biochem. Biophys., 505, 60-66.
[Brueser 2012a] Brueser, A.; Kirchberger, J.; Schoeneberg, T. Altered allosteric regulation of muscle 6-phosphofructokinase causes Tarui disease (2012), Biochem. Biophys. Res. Commun., 427, 133-137.
[Martinez-Costa 2012] Martinez-Costa, O.; Sanchez, V.; Lázaro, A.; Hernandez, E.; Tornheim, K.; Aragon, J. Distinct functional roles of the two terminal halves of eukaryotic phosphofructokinase (2012), Biochem. J., 445, 213-218.
[Walker 2012] Walker, L.R.; Simcock, D.C.; Pedley, K.C.; Simpson, H.V.; Brown, S. The kinetics and regulation of phosphofructokinase from Teladorsagia circumcincta (2012), Exp. Parasitol., 130, 348-353.
[Jenkins 2011] Jenkins, C.M.; Yang, J.; Sims, H.F.; Gross, R.W. Reversible high affinity inhibition of phosphofructokinase-1 by acyl-CoA: a mechanism integrating glycolytic flux with lipid metabolism (2011), J. Biol. Chem., 286, 11937-11950.
[Brueser 2012b] Brueser, A.; Kirchberger, J.; Kloos, M.; Straeter, N.; Schoeneberg, T. Functional linkage of adenine nucleotide binding sites in mammalian muscle 6-phosphofructokinase (2012), J. Biol. Chem., 287, 17546-17553.
[Russell 2010] Russell, P.; Williams, A.; Abbott, A.; Chadwick, J.; Ehya, F.; Flores, R.; Hardamon, C. Effect of lithium salts on lactate dehydrogenase, adenylate kinase, and 1-phosphofructokinase activities (2010), J. Enzyme Inhib. Med. Chem., 25, 551-556.
[Phong 2013] Phong, W.; Lin, W.; Rao, S.; Dick, T.; Alonso, S.; Pethe, K. Characterization of phosphofructokinase activity in Mycobacterium tuberculosis reveals that a functional glycolytic carbon flow is necessary to limit the accumulation of toxic metabolic intermediates under hypoxia (2013), PLoS ONE, 8, e56037.
[Yu 1994] Yu, J.P.; Ladapo, J.; Whitman, W.B. Pathway of glycogen metabolism in Methanococcus maripaludis (1994), J. Bacteriol., 176, 325-332.
[Papagianni 2014] Papagianni, M.; Legisa, M. Increased mannitol production in Lactobacillus reuteri ATCC 55730 production strain with a modified 6-phosphofructo-1-kinase (2014), J. Biotechnol., 181, 20-26.
[Coelho 2013] Coelho, W.S.; Sola-Penna, M. Serotonin regulates 6-phosphofructo-1-kinase activity in a PLC-PKC-CaMK II- and Janus kinase-dependent signaling pathway (2013), Mol. Cell. Biochem., 372, 211-220.
[Wang 2013] Wang, G.; Xu, Z.; Wang, C.; Yao, F.; Li, J.; Chen, C.; Sun, S. Differential phosphofructokinase-1 isoenzyme patterns associated with glycolytic efficiency in human breast cancer and paracancer tissues (2013), Oncol. Lett., 6, 1701-1706.
[Le 2017] Le, S.B.; Heggeset, T.M.B.; Haugen, T.; Naerdal, I.; Brautaset, T. 6-Phosphofructokinase and ribulose-5-phosphate 3-epimerase in methylotrophic Bacillus methanolicus ribulose monophosphate cycle (2017), Appl. Microbiol. Biotechnol., 101, 4185-4200 .
[Zheng 2017] Zheng, L.; Liu, M.; Sun, J.; Wu, B.; He, B. Sodium ions activated phosphofructokinase leading to enhanced D-lactic acid production by Sporolactobacillus inulinus using sodium hydroxide as a neutralizing agent (2017), Appl. Microbiol. Biotechnol., 101, 3677-3687 .
[Koendjbiharie 2020] Koendjbiharie, J.G.; Hon, S.; Pabst, M.; Hooftman, R.; Stevenson, D.M.; Cui, J.; Amador-Noguez, D.; Lynd, L.R.; Olson, D.G.; van Kranenburg, R. The pentose phosphate pathway of cellulolytic clostridia relies on 6-phosphofructokinase instead of transaldolase (2020), J. Biol. Chem., 295, 1867-1878 .
[Zhang 2016] Zhang, F.; Qian, X.; Qin, C.; Lin, Y.; Wu, H.; Chang, L.; Luo, C.; Zhu, D. Phosphofructokinase-1 negatively regulates neurogenesis from neural stem cells (2016), Neurosci. Bull., 32, 205-216 .